A compound

Properties
Formula: C20H14ClNO8
Exact mass: 431.0408
Mol weight: 431.7801

Classification
Lipids > PK  Polyketides > PK07 Linear tetracyclines

Name of this compound: 4-Ketoanhydrochlortetracycline
KEGG compound C06626
Also called: 4-Ketoanhydro-7-chlorotetracycline; 4-Oxoanhydrochlortetracycline; 4-Dedimethylamine-4-oxo-anhydro-7-Cl-tetracycline

Cross-references
PubChem: 8852
ChEBI: 28392
LIPIDMAPS: LMPK07000006
NIKKAJI: J2.762.506A
